Organism: Homo sapiens

Ligands in cell-cell communication lists:
- (-)-alpha-Narcotine: listed by MetaLinksDB; metabolite binding; score 900
- (±)-alpha-Narcotine: listed by MetaLinksDB; metabolite binding; score 900
- 2-Ethylpyrazine: listed by MetaLinksDB; metabolite binding; score 900
- Amygdalin: listed by MetaLinksDB; metabolite binding; score 907
- Arbutin: listed by MetaLinksDB; metabolite binding; score 900
- Coumarin: listed by MetaLinksDB; metabolite binding; score 900
- Isohumulone A: listed by MetaLinksDB; metabolite binding; score 900
- Quassin: listed by MetaLinksDB; metabolite binding; score 900

Receptor: TAS2R8
Protein name: Taste receptor type 2 member 8